Reaction: indole-3-carboxylate = indole-3-carbaldehyde
Not balanced or not checked.
Compounds:
- indole-3-carboxylate (MNXM4016; chebi:62448), C9H6NO2, charge -1, SMILES O=C([O-])C1=CNC2=C1C=CC=C2
- indole-3-carbaldehyde (MNXM7444; chebi:28238), C9H7NO, charge 0, SMILES O=CC1=CNC2=C1C=CC=C2

The same reaction in each source database:
- MetaCyc: indole-3-carbaldehyde => indole-3-carboxylate
- ModelSEED: Indole-3-carbaldehyde = Indole-3-carboxylate

Names: RXN-12205.c

Source identifiers: MetaCyc RXN-12205, ModelSEED rxn22528
MetaNetX MNXR117412
